Organism: Saccharomyces cerevisiae S288C
Source: CYC2008 curated catalogue

Subunits:
1. CDC14
2. NET1
3. SIR2

Method: Affinity Capture-Western
References: PMID 10219244

Complex: RENT complex